# AARD
Organism: Homo sapiens
Identifier: Q4LEZ3
Protein name: Alanine- and arginine-rich domain-containing protein

Regulation collected from pathway and interaction resources:
1. Binding partners, no direction known: KRT27 [HuRI, IntAct; PMID 32296183]

Intercellular roles and location: intracellular